ER_Stress_stable (SBML model, repository COVID-19-Causal-Reasoning/CovidPathways)


Species
- ERN1:Unfolded protein_complex: symbol csa2; levels 0-1
- CASP8:FADD:MAP1LC3A:SQSTM1:ATG5_complex: symbol csa26; levels 0-1; hgnc SQSTM1
- TRAF2:ERN1_complex: symbol csa6; levels 0-1
- BAX:ERN1_complex: symbol csa20; levels 0-1; fixed
- BAK1:ERN1_complex: symbol csa19; levels 0-1; fixed
- EIF2AK3:EIF2AK3_complex: symbol csa21; levels 0-1
- ATF6:HSPA5_complex: symbol csa1; levels 0-1; fixed
- EIF2B*_complex: symbol csa34; levels 0-1; fixed
- Ternary Complex_complex: symbol csa8; levels 0-1
- EIF2:GDP:Met-tRNA_complex: symbol csa7; levels 0-1; hgnc HGNC:34779
- EIF2-P:GDP_complex: symbol csa33; levels 0-1
- EIF2S3:GDP_complex: symbol csa31; levels 0-1; fixed
- GCN2:ATP_complex: symbol csa35; levels 0-1; fixed
- ERN1:BCL2L11_complex: symbol csa50; levels 0-1
- ERN1:BBC3_complex: symbol csa51; levels 0-1
- s619_complex: symbol csa53; levels 0-1; fixed
- CAPN1:Ca2+_complex: symbol csa56; levels 0-1
- ERN1: symbol sa1; levels 0-1; fixed; hgnc ERN1
- EIF2AK3: symbol sa2; levels 0-1; fixed; hgnc EIF2AK3
- ATF6_Endoplasmic Reticulum: symbol sa3; levels 0-1; hgnc ATF6
- HSPA5: symbol sa4; levels 0-1; hgnc HSPA5
- Unfolded protein_Endoplasmic Reticulum: symbol sa5; levels 0-1
- retrograde transport from ER to cytosol_phenotype: symbol sa15; levels 0-1
- protein ubiquitination and destruction_phenotype: symbol sa16; levels 0-1
- XBP1: symbol sa26; levels 0-1; hgnc XBP1
- UPR_phenotype: symbol sa36; levels 0-1
- ERAD_phenotype: symbol sa37; levels 0-1
- MAPK8_phosphorylated: symbol sa41; levels 0-1; hgnc MAPK8
- MAPK14_phosphorylated: symbol sa43; levels 0-1; hgnc MAPK14
- Apoptosis_phenotype: symbol sa44; levels 0-1
- DDIT3_phosphorylated: symbol sa46; levels 0-1; hgnc DDIT3
- BCL2_rna: symbol sa54; levels 0-1; hgnc BCL2
- ATF6_Golgi: symbol sa57; levels 0-1; hgnc ATF6
- ER Stress_phenotype: symbol sa58; levels 0-1
- MBTPS1: symbol sa60; levels 0-1; fixed; hgnc MBTPS1
- MBTPS2: symbol sa61; levels 0-1; fixed; hgnc MBTPS2
- ATF6_Golgi: symbol sa62; levels 0-1; hgnc ATF6
- ATF6_Golgi: symbol sa64; levels 0-1; hgnc ATF6
- ATF6_Nucleus: symbol sa65; levels 0-1; hgnc ATF6
- DDIT3: symbol sa69; levels 0-1; hgnc DDIT3
- DDIT3_rna: symbol sa71; levels 0-1; hgnc DDIT3
- EIF2S1_phosphorylated: symbol sa87; levels 0-1; hgnc EIF2S1
- EIF2S2: symbol sa88; levels 0-1; fixed; hgnc EIF2S2
- EIF2S1: symbol sa90; levels 0-1; hgnc EIF2S1
- GTP_simple_molecule_Cytoplasm: symbol sa95; levels 0-1; fixed; CHEBI:57600
- Translation initiation_phenotype: symbol sa96; levels 0-1
- GDP_simple_molecule_Cytoplasm: symbol sa100; levels 0-1; fixed; CHEBI:65180
- GTP_simple_molecule_Cytoplasm: symbol sa102; levels 0-1; fixed; CHEBI:57600
- GDP_simple_molecule_Cytoplasm: symbol sa103; levels 0-1; fixed; CHEBI:65180
- ATF4: symbol sa104; levels 0-1; hgnc ATF4
- ATF4_rna: symbol sa106; levels 0-1; hgnc ATF4
- PPP1R15A: symbol sa107; levels 0-1; hgnc PPP1R15A
- PPP1R15A_rna: symbol sa108; levels 0-1; hgnc PPP1R15A
- TRAF2_Cytoplasm: symbol sa118; levels 0-1; hgnc TRAF2
- ERO1A_Cytoplasm: symbol sa121; levels 0-1; hgnc ERO1A
- ERO1A_rna: symbol sa123; levels 0-1; hgnc ERO1A
- BAX_phosphorylated: symbol sa127; levels 0-1; hgnc BAX
- release of ER Ca2+_phenotype: symbol sa132; levels 0-1
- Cell survival_phenotype: symbol sa135; levels 0-1
- Ca2+_ion_Mitochondrial inner membrane: symbol sa136; levels 0-1; CHEBI:29108
- MAP3K4_phosphorylated: symbol sa145; levels 0-1; hgnc MAP3K4
- CDK5: symbol sa146; levels 0-1; hgnc CDK5
- Cell death_phenotype: symbol sa148; levels 0-1
- TMBIM6_Endoplasmic Reticulum: symbol sa151; levels 0-1; fixed; hgnc TMBIM6
- BCL2: symbol sa152; levels 0-1; fixed; hgnc BCL2
- BCL2L1: symbol sa153; levels 0-1; fixed; hgnc BCL2L1
- Ca2+_ion_Cytoplasm: symbol sa164; levels 0-1; CHEBI:29108
- MAP3K5_phosphorylated: symbol sa39; levels 0-1; hgnc MAP3K5
- Unfolded protein_Endoplasmic Reticulum: symbol sa203; levels 0-1; fixed
- TRAF2_Cytoplasm: symbol sa204; levels 0-1; fixed; hgnc TRAF2
- XBP1_rna: symbol sa206; levels 0-1; hgnc XBP1
- EIF2AK2: symbol sa210; levels 0-1; hgnc EIF2AK2
- hyperoxidation_phenotype: symbol sa211; levels 0-1
- ERO1A_Endoplasmic Reticulum: symbol sa212; levels 0-1; hgnc ERO1A
- Persistant ER Stress_phenotype: symbol sa231; levels 0-1
- MAP1LC3A: symbol sa239; levels 0-1; fixed; hgnc MAP1LC3A
- ATG5: symbol sa241; levels 0-1; fixed; hgnc ATG5
- TRIM13: symbol sa254; levels 0-1; fixed; hgnc TRIM13
- high Ca2+ cytosolic concentration_phenotype: symbol sa259; levels 0-1
- AP-1_phosphorylated_phosphorylated: symbol sa261; levels 0-1; hgnc FOS; hgnc FOSB; hgnc FOSL1; hgnc FOSL2; hgnc JUN; hgnc JUNB; hgnc JUND
- presence of dsRNA_phenotype: symbol sa288; levels 0-1; fixed
- EIF2AK1: symbol sa290; levels 0-1; fixed; hgnc EIF2AK1
- accumulation of misfolded protein in ER_phenotype: symbol sa336; levels 0-1
- BCL2L11_Cytoplasm: symbol sa433; levels 0-1; hgnc BCL2L11
- BCL2L11_phosphorylated: symbol sa434; levels 0-1; hgnc BCL2L11
- BID_phosphorylated: symbol sa436; levels 0-1; hgnc BID
- BAX: symbol sa458; levels 0-1; fixed; hgnc BAX
- BAK1: symbol sa459; levels 0-1; fixed; hgnc BAK1
- BCL2L11_Endoplasmic Reticulum: symbol sa475; levels 0-1; fixed; hgnc BCL2L11
- BBC3: symbol sa476; levels 0-1; fixed; hgnc BBC3
- TRIB3_rna: symbol sa485; levels 0-1; hgnc TRIB3
- TRIB3: symbol sa486; levels 0-1; hgnc TRIB3
- TMBIM6_Endoplasmic Reticulum: symbol sa487; levels 0-1; fixed; hgnc TMBIM6
- RYR1: symbol sa494; levels 0-1; fixed; hgnc RYR1
- MAM_phenotype: symbol sa505; levels 0-1; fixed
- DNAJC3: symbol sa515; levels 0-1; hgnc DNAJC3
- DNAJC3_rna: symbol sa517; levels 0-1; hgnc DNAJC3
- ITPR: symbol sa583; levels 0-1; hgnc ITPR1; hgnc ITPR2; hgnc ITPR3
- CASP4: symbol sa594; levels 0-1; fixed; hgnc CASP4
- cleaved~CASP4: symbol sa595; levels 0-1; hgnc CASP4
- CASP3: symbol sa596; levels 0-1; fixed; hgnc CASP3
- cleaved~CASP3: symbol sa597; levels 0-1; hgnc CASP3
- CASP9: symbol sa598; levels 0-1; fixed; hgnc CSAP9
- cleaved~CASP9: symbol sa599; levels 0-1; hgnc CASP9
- CAPN1: symbol sa602; levels 0-1; fixed; hgnc CAPN1
- PPP2CA: symbol sa603; levels 0-1; fixed; hgnc PPP2CA
- HYOU1_rna: symbol sa604; levels 0-1; hgnc HYOU1
- HYOU1: symbol sa606; levels 0-1; hgnc HYOU1

Logical rules
- ERN1:Unfolded protein_complex: level 1 if sa1 = 1 and sa203 = 1; otherwise 0
   inputs: ERN1 (activates), Unfolded protein_Endoplasmic Reticulum (sa203) (activates)
   PMID 23430059, PMID 26587781, PMID 23850759, PMID 19509052, PMID 12847084
- CASP8:FADD:MAP1LC3A:SQSTM1:ATG5_complex: level 1 if sa231 = 1 or sa254 = 1; otherwise 0
   inputs: Persistant ER Stress_phenotype (activates), TRIM13 (activates)
   PMID 17991856
- TRAF2:ERN1_complex: level 1 if (csa19 = 1 or csa20 = 1 or sa458 = 1 or sa459 = 1) and csa2 = 1 and sa152 = 0 and sa153 = 0 and sa231 = 0; otherwise 0
   inputs: ERN1:Unfolded protein_complex (activates), BAK1:ERN1_complex (activates), BAX:ERN1_complex (activates), BCL2 (inhibits), BCL2L1 (inhibits), Persistant ER Stress_phenotype (inhibits), BAX (activates), BAK1 (activates)
   PMID 23850759, PMID 23430059, PMID 26587781
- EIF2AK3:EIF2AK3_complex: level 1 if (sa5 = 1 or sa231 = 1) and sa2 = 1; otherwise 0
   inputs: EIF2AK3 (activates), Unfolded protein_Endoplasmic Reticulum (sa5) (activates), Persistant ER Stress_phenotype (activates)
   PMID 17991856
- Ternary Complex_complex: level 1 if csa7 = 1 and csa34 = 1; otherwise 0
   inputs: EIF2:GDP:Met-tRNA_complex (activates), EIF2B*_complex (activates)
   PMID 23850759, PMID 16246152
- EIF2:GDP:Met-tRNA_complex: level 1 if csa8 = 1 or sa88 = 1 and csa31 = 1; otherwise 0
   inputs: Ternary Complex_complex (activates), EIF2S2 (activates), EIF2S3:GDP_complex (activates)
   PMID 16246152, PMID 23850759, PMID 12667446, PMID 16246152, PMID 23850759, PMID 23850759
- EIF2-P:GDP_complex: level 1 if sa87 = 1 and sa88 = 1; otherwise 0
   inputs: EIF2S1_phosphorylated (activates), EIF2S2 (activates)
   PMID 12667446, PMID 16246152, PMID 12601012, PMID 23850759
- ERN1:BCL2L11_complex: level 1 if sa1 = 1 and sa475 = 1 and sa231 = 0; otherwise 0
   inputs: ERN1 (activates), BCL2L11_Endoplasmic Reticulum (activates), Persistant ER Stress_phenotype (inhibits)
   PMID 23850759, PMID 23430059, PMID 26587781
- ERN1:BBC3_complex: level 1 if sa1 = 1 and sa476 = 1 and sa231 = 0; otherwise 0
   inputs: ERN1 (activates), BBC3 (activates), Persistant ER Stress_phenotype (inhibits)
   PMID 23430059, PMID 17991856
- CAPN1:Ca2+_complex: level 1 if sa602 = 1 and sa164 = 1 and sa259 = 1; otherwise 0
   inputs: CAPN1 (activates), Ca2+_ion_Cytoplasm (activates), high Ca2+ cytosolic concentration_phenotype (activates)
   PMID 19931333
- ATF6_Endoplasmic Reticulum: level 1 if csa1 = 1 and sa5 = 1; otherwise 0
   inputs: ATF6:HSPA5_complex (activates), Unfolded protein_Endoplasmic Reticulum (sa5) (activates)
   PMID 19509052, PMID 12847084, PMID 23850759
- HSPA5: level 1 if csa1 = 1 and sa5 = 1; otherwise 0
   inputs: ATF6:HSPA5_complex (activates), Unfolded protein_Endoplasmic Reticulum (sa5) (activates)
   PMID 19509052, PMID 12847084, PMID 23850759
- Unfolded protein_Endoplasmic Reticulum (sa5): level 1 if sa336 = 1; otherwise 0
   inputs: accumulation of misfolded protein in ER_phenotype (activates)
   PMID 23850759, PMID 19509052, PMID 12847084
- retrograde transport from ER to cytosol_phenotype: level 1 if csa21 = 1 or sa3 = 1; otherwise 0
   inputs: EIF2AK3:EIF2AK3_complex (activates), ATF6_Endoplasmic Reticulum (activates)
   PMID 23850759, PMID 12847084, PMID 26587781, PMID 17991856, PMID 18360008
- protein ubiquitination and destruction_phenotype: level 1 if sa15 = 1; otherwise 0
   inputs: retrograde transport from ER to cytosol_phenotype (activates)
   PMID 23850759
- XBP1: level 1 if sa206 = 1; otherwise 0
   inputs: XBP1_rna (activates)
   PMID 23850759, PMID 23430059, PMID 26587781
- UPR_phenotype: level 1 if sa26 = 1 or sa336 = 1 or csa21 = 1 or csa6 = 1 or sa64 = 1; otherwise 0
   inputs: XBP1 (activates), accumulation of misfolded protein in ER_phenotype (activates), EIF2AK3:EIF2AK3_complex (activates), TRAF2:ERN1_complex (activates), ATF6_Golgi (sa64) (activates)
   PMID 23850759, PMID 26587781, PMID 23430059, PMID 23850759, PMID 23850759, PMID 23850759
- ERAD_phenotype: level 1 if sa26 = 1; otherwise 0
   inputs: XBP1 (activates)
   PMID 26137585, PMID 23850759, PMID 26587781
- MAPK8_phosphorylated: level 1 if sa145 = 1 or sa39 = 1; otherwise 0
   inputs: MAP3K4_phosphorylated (activates), MAP3K5_phosphorylated (activates)
   PMID 18191217, PMID 23850759, PMID 26587781
- MAPK14_phosphorylated: level 1 if sa39 = 1; otherwise 0
   inputs: MAP3K5_phosphorylated (activates)
   PMID 23850759, PMID 12215209
- Apoptosis_phenotype: level 1 if sa43 = 1 or sa46 = 1 or sa127 = 1 or csa26 = 1 or sa434 = 1 or sa436 = 1 or sa597 = 1 or sa599 = 1; otherwise 0
   inputs: MAPK14_phosphorylated (activates), DDIT3_phosphorylated (activates), BAX_phosphorylated (activates), CASP8:FADD:MAP1LC3A:SQSTM1:ATG5_complex (activates), BCL2L11_phosphorylated (activates), BID_phosphorylated (activates), cleaved~CASP3 (activates), cleaved~CASP9 (activates)
   PMID 23850759, PMID 30662442, PMID 23850759, PMID 26587781, PMID 23430059, PMID 23850759
- DDIT3_phosphorylated: level 1 if sa69 = 1 and sa43 = 1; otherwise 0
   inputs: DDIT3 (activates), MAPK14_phosphorylated (activates)
   PMID 23850759, PMID 23430059, PMID 26137585
- BCL2_rna: level 1 if sa46 = 0; otherwise 0
   inputs: DDIT3_phosphorylated (inhibits)
   PMID 30662442, PMID 23850759
- ATF6_Golgi (sa57): level 1 if sa3 = 1 and sa58 = 1 and sa15 = 0; otherwise 0
   inputs: ATF6_Endoplasmic Reticulum (activates), ER Stress_phenotype (activates), retrograde transport from ER to cytosol_phenotype (inhibits)
   PMID 18360008, PMID 17991856, PMID 26587781, PMID 12847084
- ER Stress_phenotype: level 1 if sa336 = 1; otherwise 0
   inputs: accumulation of misfolded protein in ER_phenotype (activates)
   PMID 23850759
- ATF6_Golgi (sa62): level 1 if sa57 = 1 and sa60 = 1; otherwise 0
   inputs: ATF6_Golgi (sa57) (activates), MBTPS1 (activates)
   PMID 18360008, PMID 17991856, PMID 26587781, PMID 23850759
- ATF6_Golgi (sa64): level 1 if sa62 = 1 and sa61 = 1; otherwise 0
   inputs: ATF6_Golgi (sa62) (activates), MBTPS2 (activates)
   PMID 23850759, PMID 26587781, PMID 17991856, PMID 18360008
- ATF6_Nucleus: level 1 if sa64 = 1; otherwise 0
   inputs: ATF6_Golgi (sa64) (activates)
   PMID 17991856, PMID 18360008, PMID 26587781, PMID 23850759
- DDIT3: level 1 if sa71 = 1; otherwise 0
   inputs: DDIT3_rna (activates)
   PMID 26137585, PMID 17991856, PMID 23850759
- DDIT3_rna: level 1 if (sa65 = 1 or sa26 = 1) and sa104 = 1 and sa231 = 1; otherwise 0
   inputs: ATF6_Nucleus (activates), XBP1 (activates), ATF4 (activates), Persistant ER Stress_phenotype (activates)
   PMID 26587781, PMID 17991856, PMID 28843399
- EIF2S1_phosphorylated: level 1 if (csa21 = 1 or csa35 = 1 or sa210 = 1) and sa90 = 1 and sa515 = 0; otherwise 0
   inputs: EIF2S1 (activates), EIF2AK3:EIF2AK3_complex (activates), GCN2:ATP_complex (activates), EIF2AK2 (activates), DNAJC3 (inhibits)
   PMID 12667446, PMID 16246152, PMID 12601012, PMID 23850759, PMID 18360008, PMID 26587781
- EIF2S1: level 1 if (sa107 = 1 or sa290 = 1) and sa87 = 1; otherwise 0
   inputs: EIF2S1_phosphorylated (activates), PPP1R15A (activates), EIF2AK1 (activates)
   PMID 23850759, PMID 12667446, PMID 16246152, PMID 12601012
- Translation initiation_phenotype: level 1 if csa8 = 1; otherwise 0
   inputs: Ternary Complex_complex (activates)
   PMID 16246152, PMID 23850759
- ATF4: level 1 if sa106 = 1; otherwise 0
   inputs: ATF4_rna (activates)
   PMID 23850759
- ATF4_rna: level 1 if csa33 = 1; otherwise 0
   inputs: EIF2-P:GDP_complex (activates)
   PMID 15277680, PMID 16246152, PMID 23850759
- PPP1R15A: level 1 if sa108 = 1; otherwise 0
   inputs: PPP1R15A_rna (activates)
   PMID 23850759
- PPP1R15A_rna: level 1 if sa104 = 1 or sa69 = 1; otherwise 0
   inputs: ATF4 (activates), DDIT3 (activates)
   PMID 23850759, PMID 31638256
- TRAF2_Cytoplasm (sa118): level 1 if csa6 = 1; otherwise 0
   inputs: TRAF2:ERN1_complex (activates)
   PMID 23850759
- ERO1A_Cytoplasm: level 1 if sa123 = 1; otherwise 0
   inputs: ERO1A_rna (activates)
   PMID 23850759
- ERO1A_rna: level 1 if sa69 = 1 or sa65 = 1; otherwise 0
   inputs: DDIT3 (activates), ATF6_Nucleus (activates)
   PMID 23850759, PMID 25387528
- BAX_phosphorylated: level 1 if sa41 = 1 or sa43 = 1; otherwise 0
   inputs: MAPK8_phosphorylated (activates), MAPK14_phosphorylated (activates)
   PMID 18191217, PMID 23430059
- release of ER Ca2+_phenotype: level 1 if sa127 = 1; otherwise 0
   inputs: BAX_phosphorylated (activates)
   PMID 23430059, PMID 23850759
- Cell survival_phenotype: level 1 if sa148 = 1; otherwise 0
   inputs: Cell death_phenotype (activates)
   PMID 23850759
- Ca2+_ion_Mitochondrial inner membrane: level 1 if sa132 = 1 or sa583 = 1 or sa505 = 1 or csa53 = 1; otherwise 0
   inputs: release of ER Ca2+_phenotype (activates), ITPR (activates), MAM_phenotype (activates), s619_complex (activates)
   PMID 23850759
- MAP3K4_phosphorylated: level 1 if sa146 = 1; otherwise 0
   inputs: CDK5 (activates)
   PMID 22388889
- CDK5: level 1 if sa58 = 1; otherwise 0
   inputs: ER Stress_phenotype (activates)
   PMID 22388889
- Cell death_phenotype: level 1 if sa44 = 1 or sa135 = 1 or sa486 = 1; otherwise 0
   inputs: Apoptosis_phenotype (activates), Cell survival_phenotype (activates), TRIB3 (activates)
   PMID 23850759, PMID 23850759, PMID 23430059
- Ca2+_ion_Cytoplasm: level 1 if sa487 = 1 or sa494 = 1 or sa583 = 1; otherwise 0
   inputs: TMBIM6_Endoplasmic Reticulum (sa487) (activates), RYR1 (activates), ITPR (activates)
   PMID 23850759
- MAP3K5_phosphorylated: level 1 if sa118 = 1 or csa6 = 1; otherwise 0
   inputs: TRAF2_Cytoplasm (sa118) (activates), TRAF2:ERN1_complex (activates)
   PMID 23850759
- XBP1_rna: level 1 if sa65 = 1 or csa6 = 1 or csa51 = 1 or csa50 = 1; otherwise 0
   inputs: ATF6_Nucleus (activates), TRAF2:ERN1_complex (activates), ERN1:BBC3_complex (activates), ERN1:BCL2L11_complex (activates)
   PMID 26587781, PMID 23430059, PMID 23430059
- EIF2AK2: level 1 if sa288 = 1 and sa515 = 0; otherwise 0
   inputs: presence of dsRNA_phenotype (activates), DNAJC3 (inhibits)
   PMID 12601012, PMID 26587781, PMID 23850759
- hyperoxidation_phenotype: level 1 if sa212 = 1; otherwise 0
   inputs: ERO1A_Endoplasmic Reticulum (activates)
   PMID 25387528, PMID 23027870
- ERO1A_Endoplasmic Reticulum: level 1 if sa121 = 1; otherwise 0
   inputs: ERO1A_Cytoplasm (activates)
   PMID 23850759
- Persistant ER Stress_phenotype: level 1 if sa58 = 1; otherwise 0
   inputs: ER Stress_phenotype (activates)
   PMID 17991856
- high Ca2+ cytosolic concentration_phenotype: level 1 if sa164 = 1 or sa132 = 1; otherwise 0
   inputs: Ca2+_ion_Cytoplasm (activates), release of ER Ca2+_phenotype (activates)
   PMID 26618107, PMID 23850759
- AP-1_phosphorylated_phosphorylated: level 1 if sa41 = 1 or sa69 = 1; otherwise 0
   inputs: MAPK8_phosphorylated (activates), DDIT3 (activates)
   PMID 26618107, PMID 26587781, PMID 23850759
- accumulation of misfolded protein in ER_phenotype: level 1 if sa37 = 1; otherwise 0
   inputs: ERAD_phenotype (activates)
   PMID 23850759
- BCL2L11_Cytoplasm: level 1 if sa434 = 1 and sa603 = 1; otherwise 0
   inputs: BCL2L11_phosphorylated (activates), PPP2CA (activates)
   PMID 23850759, PMID 23430059
- BCL2L11_phosphorylated: level 1 if sa433 = 1 and sa41 = 1; otherwise 0
   inputs: BCL2L11_Cytoplasm (activates), MAPK8_phosphorylated (activates)
   PMID 26018731, PMID 23850759
- BID_phosphorylated: level 1 if sa41 = 1; otherwise 0
   inputs: MAPK8_phosphorylated (activates)
   PMID 23430059, PMID 11583631
- TRIB3_rna: level 1 if sa69 = 1; otherwise 0
   inputs: DDIT3 (activates)
   PMID 23430059, PMID 18940792
- TRIB3: level 1 if sa485 = 1; otherwise 0
   inputs: TRIB3_rna (activates)
   PMID 23430059
- DNAJC3: level 1 if sa517 = 1; otherwise 0
   inputs: DNAJC3_rna (activates)
   PMID 18360008, PMID 12601012
- DNAJC3_rna: level 1 if sa65 = 1; otherwise 0
   inputs: ATF6_Nucleus (activates)
   PMID 12601012, PMID 18360008
- ITPR: level 1 if sa151 = 1 or sa121 = 1; otherwise 0
   inputs: TMBIM6_Endoplasmic Reticulum (sa151) (activates), ERO1A_Cytoplasm (activates)
   PMID 23850759, PMID 23430059
- cleaved~CASP4: level 1 if sa594 = 1 and csa56 = 1; otherwise 0
   inputs: CASP4 (activates), CAPN1:Ca2+_complex (activates)
   PMID 19931333
- cleaved~CASP3: level 1 if sa596 = 1 and sa595 = 1; otherwise 0
   inputs: CASP3 (activates), cleaved~CASP4 (activates)
   PMID 19931333, PMID 26618107
- cleaved~CASP9: level 1 if sa598 = 1 and sa595 = 1; otherwise 0
   inputs: CASP9 (activates), cleaved~CASP4 (activates)
   PMID 19931333, PMID 26618107
- HYOU1_rna: level 1 if sa65 = 1; otherwise 0
   inputs: ATF6_Nucleus (activates)
   PMID 18360008
- HYOU1: level 1 if sa604 = 1; otherwise 0
   inputs: HYOU1_rna (activates)
   PMID 18360008